Pathway figure: XBP1-mediated activation of the STING signalling pathway in macrophages contributes to liver fibrosis progression
Paper: PMC9520276
Possible Homo sapiens genes, matched automatically to the figure's text: CGAS, IRF3, NLRP3, TGFB1
